Slc25a41 (MGI:MGI:2144215)
GO-CAM causal activity model. Organism: Mus musculus.

Other statements:
- Slc25a41 (located in mitochondrion) [high throughput direct assay: PMID 18614015]